MNXR122608: RXN-9053.c

Reaction: 7-hydroxy-4'5'-dimethoxyisoflavone (MNXM10420) = 2',7-Dihydroxy-4',5'-dimethoxyisoflavone (MNXM8033)
Not balanced or not checked.

The same reaction in each source database:
- MetaCyc RXN-9053: 7-hydroxy-4'5'-dimethoxyisoflavone => 2',7-dihydroxy-4',5'-dimethoxyisoflavone
- ModelSEED rxn25332 (RXN-9053.c): 7-hydroxy-4'5'-dimethoxyisoflavone = 2',7-dihydroxy-4',5'-dimethoxyisoflavone
